MIR3609 (Homo sapiens): relations recorded in Comparative Toxicogenomics Database

MIR3609 is affected by Licochalcone B [PMID 33647349].